Regulon: ASH1 regulon
Organism: Saccharomyces cerevisiae S288c
Source: YEASTRACT+
Targets: 316 genes: 121 with DNA binding evidence, 205 with expression evidence, 10 with both
Sign: positive means that the factor raises the gene's expression
Systematic name: YKL185W
Product: DNA-binding transcription repressor ASH1

EMSA (direct evidence; Maxon 2001, PMID 11171979). Strain S288c. Condition: in vitro. Genes bound (1):
HO

Chip-on-chip (direct evidence; Lee 2002, PMID 12399584). Strain S288c. Condition: YPD medium; mid-log phase. Genes bound (18):
AGP1, BUD31, GIC2, ACA1, SOL4, SIM1, YIL100W, SGA1, YJL220W, ELO1, YKR041W, ECM38, RFC3, PCL1, IMA2, CRC1, GAC1, PET9

ChIP (direct evidence; Carrozza 2005, PMID 16314178). Strain S288c. Condition: YPD medium; mid-log phase. Genes bound (1):
INO1

ChIP (direct evidence; Di Talia 2009, PMID 19841732). Strain W303. Condition: Nitrogen-limiting (45 g/L glucose, 1 g/L (NH4)2SO4, 5.3 g/L K2SO4, 3 KH2PO4, 0.5 g/L MgSO4.7H2O, 0.0045 g/L ZnSO4.7H2O). Genes bound (1):
CLN3

ChIP (direct evidence; Takahata 2011, PMID 21840992). Strain S288c. Condition: YPD medium; mid-log phase. Genes bound (1):
HO

ChIP (direct evidence; Zapata 2014, PMID 24493588). Strain S288c. Condition: YPD. Genes bound (1):
CLN3

ChIP (direct evidence; Parnell 2014, PMID 25352596). Strain S288c. Genes bound (1):
HO

ChIP (direct evidence; Parnell 2019, PMID 31167839). Strain W303. Condition: YPD medium 30.C. Genes bound (1):
HO

ChIP (direct evidence; Parnell 2020, PMID 33382702). Strain W303. Condition: YPD medium 30.C. Genes bound (1):
HO

ChIP-seq (direct evidence; Parnell 2020, PMID 33382702). Strain W303. Condition: YPD medium 30.C. Genes bound (16):
HO, PIL1, POG1, ELO1, CDC6, MTR2, ASH1, PCK1, TPO1, SCW10, FKS3, CLN3, LTE1, NRG2, UBC4, TEC1

ChIP-qPCR (direct evidence; Parnell 2020, PMID 33382702). Strain W303. Condition: YPD medium 30.C. Genes bound (16):
HO, PIL1, POG1, ELO1, CDC6, MTR2, ASH1, PCK1, TPO1, SCW10, FKS3, CLN3, LTE1, NRG2, UBC4, TEC1

Chip-on-chip (direct evidence; Harbison 2004, PMID 15343339). Strain S288c. Genes bound (51):
AAD3, YDL071C, YDL068W, CDC34, PST1, SED1, HXT6, APT2, YDR442W, YHP1, PPN1, PIL1, CRH1, YIL141W, AXL2, POG1, SGA1, ELO1, CDC6, INO1, YJL152W, PIR3, SMY1, YKR040C, UTH1,
PCK1, EXG1, VPS38, YMR103C, RPL15B, NCW1, YMR304C-A, SCW10, FKS3, YMR306C-A, GAS1, YMR315W, RPL18B, TOS6, PCL1, LTO1, PTH4, SKM1, CSI2, PDR5, LCL1, YPL025C, RMI1, ALG14, YBR071W,
ARG3

Chip-on-chip (direct evidence; Workman 2006, PMID 16709784). Strain S288c. Genes bound (49):
YBR090C, LYS2, PHO89, SRO9, GFD2, CDC48, PRM7, YDL038C, PHO8, UBC8, FMP52, DDI1, RPN12, STR3, SOH1, SCS3, TOS8, YGR035C, CLD1, YCK1, DBP8, ERG9, AIM20, ELO1, CDC6,
YJL163C, JSN1, BUD4, OSI1, UTH1, EMP46, THI7, CDD1, ERF2, PUN1, LEU3, SEC65, AAC1, FET3, LAF1, MLO1, ZWF1, CPR8, TMC1, LPL1, FIT2, DIP5, ECM13, REG2

Northern blot - wt vs TF mutant (indirect evidence; Pan 2000, PMID 11046133). Strain MLY40a. Condition: Exponential-phase cells cultivated in nitrogen limited growth medium to induce pseudohyphal differentiation. Genes positively regulated (1):
FLO11

RT-PCR - wt vs TF mutant (indirect evidence; Carrozza 2005, PMID 16314178). Strain S288c. Condition: YPD medium; mid-log phase. Genes negatively regulated (1):
HO

Northern blot - wt vs TF mutant (indirect evidence; Barrales 2008, PMID 18202364). Strain S288c. Condition: YPD medium; mid-log phase. Genes positively regulated (1):
FLO11

RT-PCR - wt vs TF mutant (indirect evidence; Chavel 2010, PMID 20333241). Strain SIGMA1278b. Condition: wt vs DELTAash1: total RNA was isolated from 25 ml cultures grown in YEP GAL for 8h. Genes positively regulated (1):
MSB2

RT-PCR - wt vs TF mutant (indirect evidence; Chavel 2010, PMID 20333241). Strain SIGMA1278b. Condition: wt vs DELTAash1: total RNA was isolated from 25 ml cultures grown in YEP GAL for 8h. Genes negatively regulated (1):
FLO11

RT-PCR - wt vs TF mutant (indirect evidence; Wolf 2010, PMID 20382833). Strain S288c. Genes positively regulated (1):
FLO11

RT-PCR - wt vs TF mutant (indirect evidence; Delorme-Axford 2018, PMID 29465287). Strain BY4742. Condition: YPD. Genes positively regulated (1):
XRN1

RT-PCR - wt vs. TF mutant (indirect evidence; Parnell 2019, PMID 31167839). Strain W303. Condition: YPA ( 2% dextrose), 30.C. Genes negatively regulated (1):
HO

RT-PCR - wt vs. TF mutant (indirect evidence; Yamada 2022, PMID 35336175). Strain FY1679-28C. Condition: YPG (rho+ cells), 30.C, until logarithmic phase. Genes positively regulated (2):
YOR1, PDR5

Northern blot - wt vs TF mutant (indirect evidence; Bobola 1996, PMID 8625408). Strain S288c. Condition: YPD medium; mid-log phase. Genes negatively regulated (1):
HO

Microarray analysis - WT vs TF Deletion (indirect evidence; Reimand 2010, PMID 20385592). Strain BY4741; S288C; R1158. Condition: Standard YPD conditions Dataset ewxtracted from The Longhorn Array Database (LAD). Transcription factor gene deletion. Genes negatively regulated (36):
PHO5, VPS15, PHO89, KCC4, HCM1, CYK3, PST1, SPO71, REF2, SWM1, PHM6, ITR1, YEF1, CEM1, AUA1, ZRT1, YGR073C, ENP2, CCM1, YAP1802, SPL2, PHO12, YJL195C, RAV1, RQT4,
DBP7, RPF2, PRP16, TAG1, RCH1, MRX6, AQR1, NBA1, YPL205C, ECM23, YFL013W-A

Microarray analysis - WT vs TF Deletion (indirect evidence; Reimand 2010, PMID 20385592). Strain BY4741; S288C; R1158. Condition: Standard YPD conditions Dataset ewxtracted from The Longhorn Array Database (LAD). Transcription factor gene deletion. Genes positively regulated (163):
TPS1, OPY1, ATG42, SSE2, GPX2, FUS1, PAU3, CDC13, CMR1, BMH2, YDR209C, AHA1, GIC2, YFT2, MFA1, PRB1, AVT6, GAT1, YFR006W, AGA2, YGR137W, VPS62, COQ6, HUA1, PAU12,
RIM4, ARG4, PUT2, CUP1-1, CUP1-2, APE4, LSM12, NVJ1, UBP7, AYR1, PRM5, BAR1, PAU1, ERG20, BAT2, HXT16, MRP8, CWP1, YNK1, MSN4, PHD1, YKL036C, UGP1, MET14, PTR2,
AFB1, NFG1, MLO50, HRT3, ICT1, YLR101C, YLR177W, YLR217W, BNA5, DCS1, COQ11, YLR294C, HRI1, VRP1, YLR338W, YLR345W, NIT3, ATG17, CNA1, CAR2, SST2, COS3, YML131W, ERO1, MSC1,
NDI1, RPM2, DAK1, ERV41, YOX1, CVM2, VRL1, FMS1, YMR027W, MSN2, AIP1, HFD1, SIP5, YMR141C, HSC82, ICY1, GAD1, SCS7, YKU70, YMR304C-A, SCW10, PRE5, COS1, RFA2, BXI1,
TOS6, PRM1, NNR1, FMP41, NSG2, YNL109W, YNL108C, APP1, YNL092W, LAP2, SIS1, CIT1, CSE2, SOL1, AGA1, HXT17, PAU6, FRE7, GRE2, YOL150C, ATG19, THI20, YOL035C, OPI10, YOR013W,
STI1, HMS1, AKR2, PEP12, CYC2, TMC1, VHS3, CYT1, CDC21, RCN2, MCT1, WTM1, MUM3, MBF1, FAA1, SCD5, AMF1, PHR1, YOR387C, YPL247C, HSP82, OXR1, MIY2, SVS1, PET20,
GIP3, SSU1, ATP4, SKS1, SWI1, LSP1, HAL1, CMR3, FUN14, PRM9, MRX18, YBR071W, YIL080W
